PCDHB13
Organism: Homo sapiens
Protein name: Protocadherin beta-13

Receptors in cell-cell communication lists:
PCDHB13 (Protocadherin beta-13): listed by CellChatDB v2, ConnectomeDB2025; PCDH signalling; cell-cell contact; inferred from the human pair; PMID 35253643, 32694982, 25171406